Causal activity model. Organism: Homo sapiens.

1. UDP-galactose:glucosylceramide beta-1,4-galactosyltransferase activity, enabled by B4GALT5 [PMID 24498430]
   beta-D-glucosyl-N-acylsphingosine (located in lumenal side of trans-Golgi network membrane) + UDP-alpha-D-galactose(2-) (located in lumenal side of trans-Golgi network membrane) + beta-D-glucosyl-N-acylsphingosine (located in lumenal side of trans-Golgi network membrane) => beta-D-galactosyl-(1->4)-beta-D-glucosyl-(1<->1)-N-acylsphingosine (located in lumenal side of trans-Golgi network membrane) [PMID 24498430, PMID 34597626]
   occurs in: lumenal side of trans-Golgi network membrane [PMID 23913272]
   part of: lactosylceramide biosynthetic process (part of globoside biosynthetic process) [PMID 24498430]
2. lactosylceramide 4-alpha-galactosyltransferase activity, enabled by A4GALT [PMID 10747952]
   beta-D-galactosyl-(1->4)-beta-D-glucosyl-(1<->1)-N-acylsphingosine (located in lumenal side of trans-Golgi network membrane) + UDP-alpha-D-galactose(2-) (located in lumenal side of trans-Golgi network membrane) => alpha-D-galactosyl-(1->4)-beta-D-galactosyl-(1->4)-beta-D-glucosylceramide (located in lumenal side of trans-Golgi network membrane) [PMID 10747952, PMID 23913272]
   occurs in: lumenal side of trans-Golgi network membrane [PMID 23913272]
   part of: globoside biosynthetic process [PMID 10747952]
3. glycolipid floppase activity, enabled by ABCB4 [PMID 34597626]
   beta-D-glucosyl-N-acylsphingosine (located in cytoplasmic side of trans-Golgi network membrane) => beta-D-glucosyl-N-acylsphingosine (located in lumenal side of trans-Golgi network membrane) [PMID 34597626]
   occurs in: trans-Golgi network membrane [PMID 34597626]
   part of: globoside biosynthetic process [PMID 34597626]
4. glycolipid floppase activity, enabled by ABCA12 [PMID 34597626]
   beta-D-glucosyl-N-acylsphingosine (located in cytoplasmic side of trans-Golgi network membrane) => beta-D-glucosyl-N-acylsphingosine (located in lumenal side of trans-Golgi network membrane) [PMID 34597626]
   occurs in: trans-Golgi network membrane [PMID 34597626]
   part of: globoside biosynthetic process [PMID 34597626]
5. cerebroside transfer activity, enabled by PLEKHA8 [PMID 17687330]
   beta-D-glucosyl-N-acylsphingosine (located in cytoplasmic side of cis-Golgi network membrane) => beta-D-glucosyl-N-acylsphingosine (located in cytoplasmic side of trans-Golgi network membrane) [PMID 17687330]
   occurs in: cytosol [PMID 23913272]
   part of: globoside biosynthetic process [PMID 23913272]
   General: Rhea:77259
6. cerebroside transfer activity, enabled by PLEKHA8 [PMID 17687330]
   beta-D-glucosyl-N-acylsphingosine (located in cytoplasmic side of cis-Golgi network membrane) => beta-D-glucosyl-N-acylsphingosine (located in cytoplasmic side of trans-Golgi network membrane) [PMID 17687330]
   occurs in: cytosol [PMID 23913272]
   part of: globoside biosynthetic process [PMID 23913272]

Gene products: A4GALT, ABCA12, ABCB4, B4GALT5, PLEKHA8

Model: Gb3 biosynthesis via PLEKHA8, ABCA12/ABCB4, B4GALT5, A4GALT at TGN (Human)
General: Reviewed via claude4go. B4GALT6 replaced by B4GALT5, the major LacCer synthase (PMID:24498430) and LCS of PMID:23913272. ABC MF/CC are inferences from KD data (PMID:34597626); no transport assay exists. Rizzo 2021 (PMID:33749896) places LCS/Gb3S in the trans cisterna; D'Angelo 2013 shows Gb3S at the TGN. B4GALT5 spin-off: gomodel:6a4c244800001279